MNXR159660: Monogalactosyldiacylglycerol synthase(20:5(5Z,8Z,11Z,14Z,17Z)/16:4(6Z,9Z,12Z,15Z))

Reaction: 1,2-Diacyl-sn-glycerol(20:5(5Z,8Z,11Z,14Z,17Z)/16:4(6Z,9Z,12Z,15Z)) + UDP-alpha-D-galactose = 1,2-Diacyl-3-O-galactosyl-sn-glycerol(20:5(5Z,8Z,11Z,14Z,17Z)/16:4(6Z,9Z,12Z,15Z)) + UDP
Not balanced or not checked.
Compounds:
- 1,2-Diacyl-sn-glycerol(20:5(5Z,8Z,11Z,14Z,17Z)/16:4(6Z,9Z,12Z,15Z)) (MNXM1091567; biggM:12dgr205n3164n1)
- UDP-alpha-D-galactose (MNXM1104754; chebi:66914), C15H22N2O17P2, charge -2, SMILES O=C1C=CN([C@@H]2O[C@H](COP(=O)([O-])OP(=O)([O-])O[C@H]3O[C@H](CO)[C@H](O)[C@H](O)[C@H]3O)[C@@H](O)[C@H]2O)C(=O)N1
- 1,2-Diacyl-3-O-galactosyl-sn-glycerol(20:5(5Z,8Z,11Z,14Z,17Z)/16:4(6Z,9Z,12Z,15Z)) (MNXM1093381; biggM:mgdg205n3164n1)
- UDP (MNXM1102128; chebi:58223), C9H11N2O12P2, charge -3, SMILES O=C1C=CN([C@@H]2O[C@H](COP(=O)([O-])OP(=O)([O-])[O-])[C@@H](O)[C@H]2O)C(=O)N1

The same reaction in each source database:
- BiGG MGDGS_EPA_HDTTE_h (Monogalactosyldiacylglycerol synthase(20:5(5Z,8Z,11Z,14Z,17Z)/16:4(6Z,9Z,12Z,15Z))): H+ + UDP C9H11N2O12P2 + 1,2-Diacyl-3-O-galactosyl-sn-glycerol(20:5(5Z,8Z,11Z,14Z,17Z)/16:4(6Z,9Z,12Z,15Z)) = UDPgalactose + 1,2-Diacyl-sn-glycerol(20:5(5Z,8Z,11Z,14Z,17Z)/16:4(6Z,9Z,12Z,15Z))
